4-methoxy-L-phenylalanine (cpd33218) in ModelSEED biochemistry

formula C10H13NO3, charge 0, mass 195.218; SMILES COc1ccc(C[C@H]([NH3+])C(=O)[O-])cc1; InChIKey GEYBMYRBIABFTA-VIFPVBQESA-N

Synonyms: 4-methoxyphenylalanine; O-methyl-L-tyrosine; O-methyltyrosine

MetaCyc CPD-18298

Formed in:
- S-Adenosyl-L-methionine + L-Tyrosine <=> S-Adenosyl-homocysteine + H+ + 4-methoxy-L-phenylalanine (rxn57820)
Consumed in:
- 2 ATP + S-Adenosyl-L-methionine + Anthranilate + 4-methoxy-L-phenylalanine => 2 PPi + 2 AMP + S-Adenosyl-homocysteine + 2 H+ + 4'-methoxycyclopeptin (rxn47177, EC 6.3.2.40)